Class: enzyme

Ligands:
- compound 61 [PMID: 36221183] (inhibitor, inhibition; pIC50 9.6; human; PMID 36221183)

Target: ubiquitin specific peptidase 8
Family: C19: Ubiquitin-specific protease
Genes: human USP8; mouse Usp8; rat Usp8